An enzyme

Name of this enzyme: Deleted entry
EC 2.3.1.70
Class: Transferases > Acyltransferases > Transferring groups other than aminoacyl groups

## Comment
  Deleted entry: CDP-acylglycerol O-arachidonoyltransferase. This enzyme was deleted following a retraction of the evidence upon which the entry had been drafted (Thompson, W. and Zuk, R.T. Acylation of CDP-monoacylglycerol cannot be confirmed. J. Biol. Chem. 258 (1983) 9623. [PMID: 6885763]).

## History
  EC 2.3.1.70 created 1984, deleted 2009
